MNXR150095: phospholipase A2

Reaction: 1-Acyl-sn-glycero-3-phosphocholine + (9Z,12Z,15Z)-octadecatrienoate = phosphatidylcholine(1+) + H2O
Not balanced or not checked.
Compounds:
- 1-Acyl-sn-glycero-3-phosphocholine (MNXM1107998; keggC:C04230), C9H20NO7P*, charge 1, SMILES [*]C(=O)OCC(O)COP(=O)(O)OCC[N+](C)(C)C
- (9Z,12Z,15Z)-octadecatrienoate (MNXM1108303; chebi:32387), C18H29O2, charge -1, SMILES CC/C=C\C/C=C\C/C=C\CCCCCCCC(=O)[O-]
- phosphatidylcholine(1+) (MNXM726687; chebi:49183), C10H19NO8P*2, charge 1, SMILES [*]C(=O)OCC(COP(=O)(O)OCC[N+](C)(C)C)OC([*])=O
- H2O (WATER; mnx:WATER), H2O, charge 0, SMILES [H]O[H]
EC numbers: 3.1.1.4 (phospholipase A2)

The same reaction in each source database:
- KEGG R07859: Phosphatidylcholine + H2O <=> 1-Acyl-sn-glycero-3-phosphocholine + (9Z,12Z,15Z)-Octadecatrienoic acid
